Reaction: H+ + Adenosine <-> H+ + Adenosine (SABIO-RK)

Arabidopsis thaliana: enzyme, ENT3 (Q9M0Y3). Source: The fluorouridine insensitive 1 (fur1) mutant is defective in equilibrative nucleoside transporter 3 (ENT3), and thus represents an important pyrimidine nucleoside uptake system in Arabidopsis thaliana (PMID 17253988).
  - Adenosine + H+ => H+ + Adenosine